# yqgT to yqgV operon

Organism: Bacillus subtilis 168
Source: SubtiWiki

Genes in order:
1. yqgT (BSU_24830): peptidoglycan hydrolase
2. yqgU (BSU_24820): lipoprotein
3. yqgV (BSU_24810): unknown
